Organism: Homo sapiens
Source: PhosphoSitePlus kinase-substrate dataset
Notation: residue and position, then seven residues on each side, with modifiable residues in lower case

Substrates (3):
- BAG6 (BAG cochaperone 6): T1080 AAGARPLtsPEsLSR (in vitro)
- KIF3A (kinesin family member 3A): T672 MkLERPRtSKGKARP (in vivo)
- RPTOR (regulatory associated protein of MTOR complex 1): T908 LPSGRPGtTGPAGAQ (in vivo and in vitro)

Kinase: CILK1 (ciliogenesis associated kinase 1)
